Pathway figure: NeuroPathX overview
Paper: Learning Explainable Imaging-Genetics Associations Related to a Neurological Disorder. Jueqi Wang, et al. Med Image Comput Comput Assist Interv. 2026;15970(NA). PMC13078111, F1
Automatic matches of the figure's words to Homo sapiens gene names (unchecked): CD68, TP53, AN, GSK3B

Caption: NeuroPathX overview. Our framework integrates genetic variations (SNPs) and brain MRI features using a pathway-guided attention layer (yellow panel) to capture interactions. We use a sparsity and a pathway similarity loss to enhance interpretability
